Caption: Biosynthetic pathway for hyaluronic acid (HA) production in Ogataea (Hansenula) polymorpha. The black and blue arrows indicate the endogenous glycolysis and HA precursor pathways, respectively. The green arrows indicate the exogenous pathway inserted in O. polymorpha for HA production. The red arrows represent methanol metabolism. Genes encoding enzymes of the pathways are shown: aox: alcohol oxidase; cat: catalase; dhas: dihydroxyacetone synthase; dak: dihydroxyacetone kinase; hxk: hexokinase; pgi: glucose-6-phosphate isomerase; pfk: phosphofructokinase; fbp: fructose-1, 6-bisphosphatase; fba: fructose-bisphosphate aldolase; pgmA: phosphoglucomutase; hasC: UDP-glucose pyrophosphorylase; hasB: UDP-glucose dehydrogenase; glmS: amidotransferase; glmM: phosphoglucosamine mutase; hasD: acetyltransferase and UDP-N-acetyl-glucosamine pyrophosphorylase; hasA: hyaluronic acid synthase. Molecules: DHA: dihydroxyacetone; DHAP: dihydroxyacetone phosphate; GAP: glyceraldehyde-3-phosphate; Xu-5P: xylulose-5-phosphate; FBP: fructose-1, 6-bisphosphate; Glucose-6P: glucose-6-phosphate; Fructose-6P: fructose-6-phosphate; Glucose-1P: glucose-1-phosphate; UDP-glcUA: UDP-glucuronic acid; GlcN-6P: glucosamine-6-phosphate; GlcN-1P: glucosamine-1-phosphate; GlcNAc-1P: N-acetyl-glucosamine-1-phosphate; UDP-GlcNAc: UDP-N-acetyl-glucosamine; HA: hyaluronic acid.The methylotrophic yeast O. polymorpha (formerly known as Hansenula polymorpha or Pichia angusta) is used as an expression platform because of its features, which include fermentation at high cell densities, low-cost substrate utilization, defined synthetic medium, secretion of heterologous proteins in high levels, established strategies for bioreactor cultivation, and availability of synthetic biology tools for genetic manipulation []. O. polymorpha is widely used to produce biopharmaceuticals, including Insulin (Wosulin®), α-Interferon (Reiferon®), and others [], and therefore it is an attractive host platform to produce HA. Furthermore, this non-conventional yeast is thermotolerant, and this can be explored for HA production, as it was recently reported that temperature changes affect the chain length of HA as well as the titers []. In B. subtilis, an increase in the cultivation temperature led to an increase in HA’s molecular weight but a decrease in its concentration in the culture broth.
Paper: Evaluation of Ogataea (Hansenula) polymorpha for Hyaluronic Acid Production. João Heitor Colombelli Manfrão-Netto, et al. Microorganisms. 2021 Feb;9(2):312. PMC7913781, F1
Pathway figure: Biosynthetic pathway for hyaluronic acid (HA) production in Ogataea (Hansenula) polymorpha
